Text mining of the figure suggests these Homo sapiens genes: AKT3, ACLY, AKT1, AKT2, EP300, IGF1

Caption: Citrate is generated from glucose-derived pyruvate through tricarboxylic acid (TCA) cycle in the mitochondria, and transported into cytoplasm. After being phosphorylated by IGF1/AKT signaling, ACL converts citrate into acetyl-CoA, which is utilized for p300-mediated histone acetylation. This acetylation induces muscle-specific gene expression, resulting in SC differentiation.
Paper: ATP Citrate Lyase: a new player linking skeletal muscle metabolism and epigenetics. Haisen Li, et al. Trends Endocrinol Metab. ;29(4):202-204. PMC5866763, Figure 1
Pathway figure: ATP Citrate Lyase: a new player linking skeletal muscle metabolism and epigenetics
